A lipid-related gene of Saccharomyces cerevisiae S288c (LIPID MAPS Proteome Database).

EC Number: 3.2.1.6
GO function: glucan endo-1,3-beta-D-glucosidase activity (IGI); glucan endo-1,3-beta-glucanase activity, C-3 substituted reducing group (IEA); glucan endo-1,4-beta-glucanase activity, C-3 substituted reducing group (IEA)
GO process: cell wall macromolecule catabolic process (IEA); cytokinesis, completion of separation (IMP)
GO component: cell septum (IDA); extracellular region (ISS); fungal-type cell wall (IDA)
Domains: Endo-1,3(4)-beta-glucanase

This is DSE4, Dse4p (Saccharomyces cerevisiae S288c).